MNXR153525: L-fuculokinase

Reaction: L-fuculose (MNXM1101253) + ATP (MNXM3) = H(+) (MNXM1) + ADP (MNXM40333) + L-fuculose 1-phosphate (MNXM731750)
Mass and charge balanced.
Compounds:
- L-fuculose (MNXM1101253; chebi:17617), C6H12O5, charge 0, SMILES C[C@H](O)[C@@H](O)[C@@H](O)C(=O)CO
- ATP (MNXM3; chebi:30616), C10H12N5O13P3, charge -4, SMILES NC1=NC=NC2=C1N=CN2[C@@H]1O[C@H](COP(=O)([O-])OP(=O)([O-])OP(=O)([O-])[O-])[C@@H](O)[C@H]1O
- H(+) (MNXM1; mnx:PROTON), H, charge 1, SMILES [H+]
- ADP (MNXM40333; chebi:456216), C10H12N5O10P2, charge -3, SMILES NC1=NC=NC2=C1N=CN2[C@@H]1O[C@H](COP(=O)([O-])OP(=O)([O-])[O-])[C@@H](O)[C@H]1O
- L-fuculose 1-phosphate (MNXM731750; chebi:57846), C6H11O8P, charge -2, SMILES C[C@H](O)[C@@H](O)[C@@H](O)C(=O)COP(=O)([O-])[O-]
EC numbers: 2.7.1.51 (L-fuculokinase)

The same reaction in each source database:
- BiGG FCLK (L-fuculokinase): ADP C10H12N5O10P2 + L-Fuculose 1-phosphate + H+ = ATP C10H12N5O13P3 + L-fuculose
- KEGG R03241 (ATP:L-fuculose 1-phosphotransferase): ATP + L-Fuculose <=> ADP + L-Fuculose 1-phosphate
- MetaCyc FUCULOKIN-RXN: L-fuculose + ATP => H+ + L-fuculose 1-phosphate + ADP
- Rhea 12376: L-fuculose + ATP = L-fuculose 1-phosphate + ADP + H(+)
- ModelSEED rxn02319 (ATP:L-fuculose 1-phosphotransferase; L-fuculokinase; L-fuculokinase (phosphorylating); L-fuculose kinase; R03241): ATP + L-Fuculose = ADP + H+ + L-Fuculose1-phosphate
